C1x-C1y:*-O1a:C1x+C2x-C1x+C2y; C2x-C2y:*-N2x:C1x+N2x-C1y+N1y; N2x-N1y:*-C1x:C1x+C2x-C1x+C2y
KEGG reaction class RC02255 (atom-type changes at the reaction centre, the different atoms and the matched atoms)

Substrate-product pairs
- Peganine / 1-Pyrroline

Reactions
- Anthranilate + 1-Pyrroline <=> Peganine (R08477)
